rutecarpine
Homo sapiens, Comparative Toxicogenomics Database, MeSH C028632

Rutecarpine results in decreased expression of mRNA:
- ACTA2, ACTL8, ADA, AMOTL2, ANGPT1, ANLN, ARHGEF39, ASTN2, CCN2, CD24, CDK1, COL1A1, COL1A2, CORO1A, DCC, EFEMP1, EPHA2, SACK1D, FBXO5, FERMT1, FGF7, FOXG1, FRMD5, GPNMB, GTSE1, ID1, IGFBP5, IGKV1OR-2, KANK1, LAMA4, MATN2, MYLK, NR2F1, NR4A2, NTNG1, PLK2, PPARGC1A, PRAG1, PRR5L, PTN, SCG2, SDC1, SRPX2, TMEFF2, TMSB4X, VCAM1, DNAI3, WNT5B, WWC1 (PMID 34955744)
- BMPR1A, BMPR1B, BMPR2, FURIN, HAMP, HJV (PMID 25633564)

Rutecarpine results in increased expression of mRNA:
- BEX4, CARD10, CCL20, CEMIP2, CYP1B1, F3, FGF2, GREM1, HAS2, HSPA5, ICAM1, IGFBP3, IL1B, IL24, IRS2, ITGA11, ITGA2, ITGB3, ITGB8, LPXN, MMP1, MMP14, NFE2L2, NTN4, PTGS2, SFRP2, SLC3A2, SLC7A11, SLC7A5, SPRY2, SRGAP3, SSH1, THBS1, WNT5A (PMID 34955744)
- AHR, AHRR, CYP1A1 (PMID 20449727)

Rutecarpine results in decreased secretion of protein:
- TNF (PMID 38041080)

Interactions in context:
- 2-(4-morpholinyl)-8-phenyl-4H-1-benzopyran-4-one inhibits the reaction [rutecarpine inhibits the reaction [tert-Butylhydroperoxide results in increased activity of CASP3 protein]] (PMID 28025122)
- KN 93 inhibits the reaction [rutecarpine inhibits the reaction [tert-Butylhydroperoxide results in increased activity of CASP3 protein]] (PMID 28025122)
- N-(3-methoxyphenyl)-4-chlorocinnamanilide inhibits the reaction [rutecarpine inhibits the reaction [tert-Butylhydroperoxide results in increased activity of CASP3 protein]] (PMID 28025122)
- rutecarpine inhibits the reaction [Glucose results in increased activity of CASP3 protein] (PMID 36928891)
- rutecarpine inhibits the reaction [tert-Butylhydroperoxide results in increased activity of CASP3 protein] (PMID 28025122)
- zinc protoporphyrin inhibits the reaction [rutecarpine inhibits the reaction [tert-Butylhydroperoxide results in increased activity of CASP3 protein]] (PMID 28025122)
- Anisomycin inhibits the reaction [rutecarpine inhibits the reaction [Glucose results in increased expression of CXCL8 protein]] (PMID 36928891)
- rutecarpine inhibits the reaction [Glucose results in increased expression of CXCL8 mRNA] (PMID 36928891)
- rutecarpine inhibits the reaction [Glucose results in increased expression of CXCL8 protein] (PMID 36928891)
- rutecarpine analog binds to and results in decreased activity of CYP1A2 protein (PMID 12852960)
- rutecarpine binds to and results in decreased activity of CYP1A2 protein (PMID 12852960)
- rutecarpine analog binds to and results in decreased activity of CYP1B1 protein (PMID 12852960)
- rutecarpine inhibits the reaction [IL6 protein results in increased expression of HAMP mRNA] (PMID 25633564)
- rutecarpine inhibits the reaction [tert-Butylhydroperoxide results in decreased expression of HMOX1 protein] (PMID 28025122)
- Anisomycin inhibits the reaction [rutecarpine inhibits the reaction [Glucose results in increased expression of IL1B protein]] (PMID 36928891)
- rutecarpine inhibits the reaction [Glucose results in increased expression of IL1B mRNA] (PMID 36928891)
- rutecarpine inhibits the reaction [Glucose results in increased expression of IL1B protein] (PMID 36928891)
- Anisomycin inhibits the reaction [rutecarpine inhibits the reaction [Glucose results in increased expression of IL6 protein]] (PMID 36928891)
- rutecarpine inhibits the reaction [Glucose results in increased expression of IL6 mRNA] (PMID 36928891)
- rutecarpine inhibits the reaction [Glucose results in increased expression of IL6 protein] (PMID 36928891)
- Anisomycin inhibits the reaction [rutecarpine inhibits the reaction [Glucose results in increased phosphorylation of MAPK8 protein]] (PMID 36928891)
- rutecarpine inhibits the reaction [Glucose results in increased phosphorylation of MAPK8 protein] (PMID 36928891)
- rutecarpine inhibits the reaction [tert-Butylhydroperoxide results in decreased expression of NQO1 protein] (PMID 28025122)
- Anisomycin inhibits the reaction [rutecarpine inhibits the reaction [Glucose results in increased expression of TNF protein]] (PMID 36928891)
- rutecarpine inhibits the reaction [Glucose results in increased expression of TNF mRNA] (PMID 36928891)
- rutecarpine inhibits the reaction [Glucose results in increased expression of TNF protein] (PMID 36928891)

Effects on cell and tissue processes:
- Anisomycin inhibits the reaction [rutecarpine inhibits the reaction [Glucose results in increased apoptotic process]], in Myocytes, Cardiac, Cell Line (PMID 36928891)
- rutecarpine inhibits the reaction [Glucose results in increased apoptotic process], in Myocytes, Cardiac, Cell Line (PMID 36928891)
- rutecarpine inhibits the reaction [tert-Butylhydroperoxide results in increased apoptotic process], in Hep G2 Cells (PMID 28025122)
- 2-(4-morpholinyl)-8-phenyl-4H-1-benzopyran-4-one inhibits the reaction [rutecarpine inhibits the reaction [tert-Butylhydroperoxide results in increased cell death]], in Hep G2 Cells (PMID 28025122)
- KN 93 inhibits the reaction [rutecarpine inhibits the reaction [tert-Butylhydroperoxide results in increased cell death]], in Hep G2 Cells (PMID 28025122)
- N-(3-methoxyphenyl)-4-chlorocinnamanilide inhibits the reaction [rutecarpine inhibits the reaction [tert-Butylhydroperoxide results in increased cell death]], in Hep G2 Cells (PMID 28025122)
- rutecarpine inhibits the reaction [tert-Butylhydroperoxide results in increased cell death], in Hep G2 Cells (PMID 28025122)
- zinc protoporphyrin inhibits the reaction [rutecarpine inhibits the reaction [tert-Butylhydroperoxide results in increased cell death]], in Hep G2 Cells (PMID 28025122)
- NFE2L2 protein affects the reaction [rutecarpine inhibits the reaction [tert-Butylhydroperoxide results in decreased cell population proliferation]], in Hep G2 Cells (PMID 28025122)
- rutecarpine inhibits the reaction [tert-Butylhydroperoxide results in decreased cell population proliferation], in Hep G2 Cells (PMID 28025122)
- rutecarpine inhibits the reaction [Glucose results in decreased cellular metabolic process], in Myocytes, Cardiac, Cell Line (PMID 36928891)
- rutecarpine results in decreased cellular metabolic process, in HT29 Cells (PMID 38041080)
- rutecarpine results in decreased cellular metabolic process, in Colon, Cell Line, Tumor (PMID 38041080)
- Anisomycin inhibits the reaction [rutecarpine inhibits the reaction [[Glucose results in increased detection of oxidative stress] which results in increased abundance of Reactive Oxygen Species]], in Myocytes, Cardiac, Cell Line (PMID 36928891)
- rutecarpine inhibits the reaction [[Glucose results in increased detection of oxidative stress] which results in increased abundance of Malondialdehyde], in Myocytes, Cardiac, Cell Line (PMID 36928891)
- rutecarpine inhibits the reaction [[Glucose results in increased detection of oxidative stress] which results in increased abundance of Reactive Oxygen Species], in Myocytes, Cardiac, Cell Line (PMID 36928891)
- rutecarpine inhibits the reaction [N-Formylmethionine Leucyl-Phenylalanine results in increased positive regulation of reactive oxygen species biosynthetic process], in Neutrophils (PMID 17109845)
- rutecarpine inhibits the reaction [Tetradecanoylphorbol Acetate results in increased positive regulation of reactive oxygen species biosynthetic process], in Neutrophils (PMID 17109845)
- 2-(4-morpholinyl)-8-phenyl-4H-1-benzopyran-4-one inhibits the reaction [rutecarpine inhibits the reaction [tert-Butylhydroperoxide results in increased reactive oxygen species biosynthetic process]], in Hep G2 Cells (PMID 28025122)
- KN 93 inhibits the reaction [rutecarpine inhibits the reaction [tert-Butylhydroperoxide results in increased reactive oxygen species biosynthetic process]], in Hep G2 Cells (PMID 28025122)
- N-(3-methoxyphenyl)-4-chlorocinnamanilide inhibits the reaction [rutecarpine inhibits the reaction [tert-Butylhydroperoxide results in increased reactive oxygen species biosynthetic process]], in Hep G2 Cells (PMID 28025122)
- NFE2L2 protein affects the reaction [rutecarpine inhibits the reaction [tert-Butylhydroperoxide results in increased reactive oxygen species biosynthetic process]], in Hep G2 Cells (PMID 28025122)
- rutecarpine inhibits the reaction [tert-Butylhydroperoxide results in increased reactive oxygen species biosynthetic process], in Hep G2 Cells (PMID 28025122)
- zinc protoporphyrin inhibits the reaction [rutecarpine inhibits the reaction [tert-Butylhydroperoxide results in increased reactive oxygen species biosynthetic process]], in Hep G2 Cells (PMID 28025122)
- rutecarpine inhibits the reaction [Glucose results in decreased superoxide dismutase activity], in Myocytes, Cardiac, Cell Line (PMID 36928891)
- AHR protein affects the reaction [rutecarpine results in decreased wound healing, spreading of cells], in Neuroglia, Cell Line, Tumor (PMID 34955744)
- IL24 protein affects the reaction [rutecarpine results in decreased wound healing, spreading of cells], in Neuroglia, Cell Line, Tumor (PMID 34955744)
- rutecarpine results in decreased wound healing, spreading of cells, in Neuroglia, Cell Line, Tumor (PMID 34955744)
